Organism: Yersinia pseudotuberculosis serotype O:1b (strain IP 31758)

Member: tRNA (guanine-N(7)-)-methyltransferase, gene trmB (YpsIP31758_0820), UniProt A7FEX6, EC 2.1.1.33
  guanosine(46) in tRNA + S-adenosyl-L-methionine = N(7)-methylguanosine(46) in tRNA + S-adenosyl-L-homocysteine [RHEA:42708]
  Evidence for the pathway: by sequence model

Pathway: N(7)-methylguanine-tRNA biosynthesis (trna modification) in Yersinia pseudotuberculosis serotype O:1b (strain IP 31758).
